Pathway figure: T3SS triggered LTB4 synthesis differs between neutrophils and macrophages
Paper: Distinct Mechanisms of Type 3 Secretion System Recognition Control LTB4 Synthesis in Neutrophils versus Macrophages. Amanda Brady, et al. bioRxiv. 2024 Jul 02;NA(NA). PMC11244889, F8
Automatic matches of the figure's words to Homo sapiens gene names (unchecked): HCK, LYN, FGR, SYK, NLRP3, SKAP2, CASP1, GSDMD, STIM1, LTB

Caption: LTB4 synthesis requires an increase in intracellular Ca2+ and activation of MAPK signaling. Activation of MAPK signaling required for LTB4 synthesis appears to be independent of the T3SS, and instead is initiated by a currently unknown PAMP and signaling pathway(s) (Signal 1). In response to the T3SS (Signal 2), neutrophils require Ca2+ signaling through SKAP2/PLC/STIM1 to produce LTB4. Macrophages require Ca2+ influx from the extracellular space, with only a partial requirement of STIM1 but not SKAP2 or PLC. Inflammasome activation is not required in neutrophils for LTB4 synthesis but enhances the induction in macrophages. Phagocytosis also enhances LTB4 induction in macrophages, but not in neutrophils. Red boxes indicate factors involved in LTB4 synthesis examined in this study. Blue boxes indicate potential or unknown factors they may be involved but have yet to be tested
